Possible Homo sapiens genes, matched automatically to the figure's text: IL10, IL6, CD52, APC, TH, TGFA

Caption: Pathology of multiple sclerosis and mechanism of available disease-modifying therapies in China. IFN-β could affect multiple levels of cellular functions to increase the levels of anti-inflammatory agents and reduce the levels of pro-inflammatory cytokines. GA is a noninterferon immunomodulator, which has a similar effect as that of IFN-β on multiple levels of cellular functions. Teriflunomide is a selective, non-competitive, reversible inhibitor of dihydro-orotate dehydrogenase (DHODH), which prevents the proliferation of T- and B-lymphocytes in the periphery. DMF is defined as the Nrf2 activator, which could further activate Keap1/Nrf2/ARE signaling pathway to extert its anti-inflammatory and neuroprotective effects. S1PRMs have a dual action on S1PRs as the pharmacological antagonists or agonists to prevent the lymphocyte exit into circulation from secondary lymphoid organs. Anti-CD20s could directly target CD20+ B cells to deplete B cells.Letters in red: DMTs approved in China; Letters in blue: DMTs not approved in China.Anti-CD20s, Anti-CD20 monoclonal antibodies; APC, Antigen-presenting cells; B, B cells; BBB, Blood–brain barrier; Breg, Regulatory B cells; DC, Dendritic cells; DMF, Dimethyl fumarate; DMT, disease-modifying therapy; EB virus, Epstein–Barr virus; GA, Glatiramer acetate; IFN, Interferon; IL, Interleukin; S1P, Sphingosine-1-phosphate; S1PRMs, S1P receptor modulators; T, T cells; Teff, Effector T cells; TGF, Transforming growth factor; Th, T helper cells.
Paper: Treatment algorithms of relapsing multiple sclerosis: an exploration based on the available disease-modifying therapies in China. Jun Guo, et al. Ther Adv Neurol Disord. 2024;17:17562864241239117. PMC11015775, F1
Pathway figure: Treatment algorithms of relapsing multiple sclerosis: an exploration based on the available disease-modifying therapies in China
